Automatic matches of the figure's words to Homo sapiens gene names (unchecked): IL1RAP, MYD88, IL1B, IL1R1, IRAK1, IRAK4

Caption: IL‐1 binding to its receptor IL‐1R1 and to IL‐1R AcP results in a downstream activation that eventually leads to IRAK4 and IRAK1 recruitment in order to bind to the adaptor protein MyD88. A series of IRAK4/1 phosphorylation and activation at multiple sites subsequently leads to IRAK1 dissociation from the receptor complex, leading to signaling cascades that induce transcription of proinflammatory genes. IL‐1β indicates interleukin‐1 beta; IL‐1R1, interleukin‐1 receptor type‐I; IL‐1R AcP, IL‐1 receptor accessory protein; IRAK1/4, interleukin‐1 receptor‐associated kinase 1/4; and MyD88, myeloid differentiation primary response protein 88
Paper: “How to Release or Not Release, That Is the Question.” A Review of Interleukin‐1 Cellular Release Mechanisms in Vascular Inflammation. Evan Kidder, et al. J Am Heart Assoc. 2024 Mar 05;13(5). PMC10944040, F2
Pathway figure: IL‐1 signaling pathway
